MNXR177050: RXN-8003.c

Reaction: 2 4-hydroxy-1-pyrroline-2-carboxylate + a reduced two electron carrier = 2 cis-4-hydroxy-D-proline + Acceptor
Not balanced or not checked.
Compounds:
- 4-hydroxy-1-pyrroline-2-carboxylate (MNXM1992; chebi:57745), C5H6NO3, charge -1, SMILES O=C([O-])C1=NCC(O)C1
- a reduced two electron carrier (MNXM36; metacycM:Donor-H2), H4*, charge 0, SMILES [H][*]([H])([H])[H]
- cis-4-hydroxy-D-proline (MNXM2813; chebi:57690), C5H9NO3, charge 0, SMILES O=C([O-])[C@H]1C[C@@H](O)C[NH2+]1
- Acceptor (MNXM8975; keggC:C00028)
EC numbers: 1.5.1.-

The same reaction in each source database:
- ModelSEED rxn24555 (RXN-8003.c): 2 cis-4-Hydroxy-D-proline + Acceptor = 4 H+ + 2 1-Pyrroline-4-hydroxy-2-carboxylate + Donor-H2
